ERK cascade ( Integrin signaling pathway )

Organism: Homo sapiens
Source: INOH (Pathway Commons 12) MI0028783

References, PMID: 15179030

Steps in order:

Step 1. Phosphorylation
MEK => MEK_p {phosphorylated}
Compartment: cytosol
Catalysed by: B-Raf
Where:
  MEK: family of Homo sapiens MAP2K2, MAP2K1; Caenorhabditis elegans mek-2; Drosophila melanogaster Dsor1
  MEK_p: family of Homo sapiens MAP2K2, MAP2K1; Caenorhabditis elegans mek-2; Drosophila melanogaster Dsor1
  B-Raf: any of BRAF
References, PMID: 15179030
Next: step 2

Step 2. Phosphorylation
ERK1/2 => ERK1/2_p {phosphorylated}
Compartment: cytosol
Catalysed by: MEK_p {phosphorylated}
Where:
  ERK1/2: family of Homo sapiens MAPK3, MAPK1; Caenorhabditis elegans mpk-1; Drosophila melanogaster rl
  ERK1/2_p: family of Homo sapiens MAPK3, MAPK1; Caenorhabditis elegans mpk-1; Drosophila melanogaster rl
References, PMID: 10446041, 15179030
Next: step 3

Step 3. Translocation
ERK1/2_p {phosphorylated} [cytosol] => ERK1/2_p {phosphorylated} [nucleus]
References, PMID: 10446041, 15179030

Genes (5): BRAF, MAP2K1, MAP2K2, MAPK1, MAPK3
Caenorhabditis elegans genes: mek-2, mpk-1
Drosophila melanogaster genes: Dsor1, rl